iEC1349_Crooks: Glycine and Serine Metabolism
Organism: Escherichia coli ATCC 8739
14 reactions and 15 genes.
The model file names no subsystems; reactions are grouped by the subsystem or pathway that their identifiers have in BiGG, VMH, KEGG or MetaCyc, so a group may be only a fragment of its pathway.

reaction | equation | compartment | EC | gene rule | PMID
DSERDHr: D-serine dehydrogenase | Nicotinamide adenine dinucleotide phosphate + D-Serine <-> 2-Aminomalonate semialdehyde + H+ + Nicotinamide adenine dinucleotide phosphate - reduced | cytosol | - | ECOLC_RS11360 | -
LSERDHr: L-serine dehydrogenase | Nicotinamide adenine dinucleotide phosphate + L-Serine <-> 2-Aminomalonate semialdehyde + H+ + Nicotinamide adenine dinucleotide phosphate - reduced | cytosol | 1.1.1.276 | ECOLC_RS11360 | -
GLYCK2: Glycerate kinase | ATP + (R)-Glycerate -> D-Glycerate 2-phosphate + ADP + H+ | cytosol | 2.7.1.31, 2.7.1.165 | ECOLC_RS03060 | -
MTRPOX: N-methyltryptophan oxidase | N-Methyltryptophan + H2O + O2 -> Formaldehyde + Hydrogen peroxide + L-Tryptophan | cytosol | 1.5.3.2 | ECOLC_RS13625 | -
PGCD: Phosphoglycerate dehydrogenase | 3-Phospho-D-glycerate + Nicotinamide adenine dinucleotide -> 3-Phosphohydroxypyruvate + H+ + Nicotinamide adenine dinucleotide - reduced | cytosol | 1.1.1.95 | ECOLC_RS04245 | -
PSERT: Phosphoserine transaminase | 3-Phosphohydroxypyruvate + L-Glutamate -> 2-Oxoglutarate + O-Phospho-L-serine | cytosol | 2.6.1.52 | ECOLC_RS14445 | -
PSP_L: Phosphoserine phosphatase (L-serine) | H2O + O-Phospho-L-serine -> Phosphate + L-Serine | cytosol | 3.1.3.3 | ECOLC_RS19705 | -
GHMT2r: Glycine hydroxymethyltransferase, reversible | L-Serine + 5,6,7,8-Tetrahydrofolate <-> Glycine + H2O + 5,10-Methylenetetrahydrofolate | cytosol | 2.1.2.1 | ECOLC_RS06065 | -
GLYAT: Glycine C-acetyltransferase | Acetyl-CoA + Glycine <-> L-2-Amino-3-oxobutanoate + Coenzyme A | cytosol | 2.3.1.29, 2.3.1.37 | ECOLC_RS00485 | -
SERD_L: L-serine deaminase | L-Serine -> Ammonium + Pyruvate | cytosol | 4.3.1.15, 4.3.1.19, 4.3.1.17 | ECOLC_RS03110 or ECOLC_RS09785 or ECOLC_RS04895 or ECOLC_RS23140 | -
PSP_Lpp: Phospho-L-serine phosphatase (periplasmic) | H2O + O-Phospho-L-serine -> Phosphate + L-Serine | periplasm | 3.1.3.3 | ECOLC_RS21355 | -
SARCOX: Sarcosine oxidase | H2O + O2 + Sarcosine -> Formaldehyde + Glycine + Hydrogen peroxide | cytosol | 1.5.3.1 | ECOLC_RS13625 | -
SERD_D: D-serine deaminase | D-Serine -> Ammonium + Pyruvate | cytosol | 4.3.1.18 | ECOLC_RS07010 | -
THRD: L-threonine dehydrogenase | Nicotinamide adenine dinucleotide + L-Threonine -> L-2-Amino-3-oxobutanoate + H+ + Nicotinamide adenine dinucleotide - reduced | cytosol | 1.1.1.103 | ECOLC_RS00490 | -

Genes: ECOLC_RS11360, ECOLC_RS06065, ECOLC_RS00485, ECOLC_RS03060, ECOLC_RS13625, ECOLC_RS04245, ECOLC_RS14445, ECOLC_RS21355, ECOLC_RS19705, ECOLC_RS07010, ECOLC_RS03110, ECOLC_RS09785, ECOLC_RS04895, ECOLC_RS23140, ECOLC_RS00490